ARHGAP27: pathway-derived functional interactions
Reactome functional interaction network. Organism: Homo sapiens.

- ARHGAP27 acts on [catalysis] RAC1.
- ARHGAP27 is acted on by [expression control] NFKB1.